SNARE complex (SNAP23, STX11, VAMP2)
Homo sapiens, CORUM

SNARE (N-ethylmaleimide-sensitive factor attachment protein receptor) complexes are responsible for membrane fusion in the secretory pathway.

Functions: endosome; vesicle fusion; protein transport; synaptic vesicle exocytosis; SNARE complex; synaptic vesicle transport; membrane fusion
Cell line: HeLa cells; native human B lymphocytes
Purification: two hybrid; coimmunoprecipitation
Reference: PMID 10036234

Subunits (3):
- SNAP23 (synaptosome associated protein 23): Synaptosomal-associated protein 23
- STX11 (syntaxin 11): Syntaxin-11
- VAMP2 (vesicle associated membrane protein 2): Vesicle-associated membrane protein 2
